Text mining of the figure suggests these Homo sapiens genes: C2, BID, BAX, DIABLO

Caption: This study has elucidated that a tight coupling interplay underlies CII-induced apoptotic remodeling. Firstly, ionizing radiation stimuli triggers activation of the apoptotic signaling pathway (Bcl-2 family proteins). Secondly, in the committed and effector phase, the molecular executioner caspase-3 becomes completely activated, committing the cells to evoke apoptotic changes. This phase is also accompanied by alterations in cellular mechanical properties, and the mechanical signals participate with the signals of specific cellular events to generate positive coupling feedback to modulate the apoptotic response process. The budding process of ABs is a remarkable example of this control by mechanical factors. Thirdly, a tight coupling interplay mechanism directs the cell toward survival or demise (Fig. 6). In the final stages, the ABs are rapidly phagocytosed by macrophages and parenchymal cells and degraded. Apoptosis completes the cycle.
Paper: Carbon Ion-Irradiated Hepatoma Cells Exhibit Coupling Interplay between Apoptotic Signaling and Morphological and Mechanical Remodeling. Baoping Zhang, et al. Sci Rep. 2016;6:35131. PMC5059721, F6
Pathway figure: Carbon Ion-Irradiated Hepatoma Cells Exhibit Coupling Interplay between Apoptotic Signaling and Morphological and Mechanical Remodeling
